Pathway figure: Role of the PI3K pathway in B cell antigen presentation functions
Paper: The phosphoinositide 3-kinase signaling pathway in normal and malignant B cells: activation mechanisms, regulation and impact on cellular functions. Samantha D. Pauls, et al. Front Immunol. 2012;3:224. PMC3414724, F2
Candidate Homo sapiens genes, from OCR of the figure and alias matching: BCR, PI3, BTK

Caption: Role of the PI3K pathway in B cell antigen presentation functions. The Figure outlines the D3 phosphoinositides and PI-dependant signaling complexes implicated in cytoskeletal reorganization associated with B cell Ag uptake and presentation. The involvement of different components in different steps of Ag presentation is discussed in the text.
